L-lysine biosynthesis via DAP pathway in Cutibacterium acnes (strain DSM 16379 / KPA171202) (Propionibacterium acnes)

Class: Amino-acid biosynthesis

Sub-pathway: (S)-tetrahydrodipicolinate from L-aspartate
Step 3 of 4: 4-hydroxy-tetrahydrodipicolinate synthase, gene dapA (PPA0642), UniProt Q6AA18, EC 4.3.3.7
  L-aspartate 4-semialdehyde + pyruvate = (2S,4S)-4-hydroxy-2,3,4,5-tetrahydrodipicolinate + H2O + H(+) [RHEA:34171]
  Location: Cytoplasm
  Evidence for the pathway: by sequence model
Step 4 of 4: 4-hydroxy-tetrahydrodipicolinate reductase, gene dapB (PPA1470), UniProt Q6A7P7, EC 1.17.1.8
  (S)-2,3,4,5-tetrahydrodipicolinate + NAD(+) + H2O = (2S,4S)-4-hydroxy-2,3,4,5-tetrahydrodipicolinate + NADH + H(+) [RHEA:35323]
  (S)-2,3,4,5-tetrahydrodipicolinate + NADP(+) + H2O = (2S,4S)-4-hydroxy-2,3,4,5-tetrahydrodipicolinate + NADPH + H(+) [RHEA:35331]
  Location: Cytoplasm
  Evidence for the pathway: by sequence model

Sub-pathway: LL-2,6-diaminopimelate from (S)-tetrahydrodipicolinate (succinylase route)
Step 1 of 3: 2,3,4,5-tetrahydropyridine-2,6-dicarboxylate N-succinyltransferase, gene dapD (PPA0630), UniProt Q6AA30, EC 2.3.1.117
  (S)-2,3,4,5-tetrahydrodipicolinate + succinyl-CoA + H2O = (S)-2-succinylamino-6-oxoheptanedioate + CoA [RHEA:17325]
  Location: Cytoplasm
  Evidence for the pathway: by sequence model
